LldR - Desulfuromonadales
Desulfuromonadales, RegPrecise 3

Biological process: Lactate utilization
Effector: L-lactate
Regulator family: GntR/Others
Regulator type: Transcription factor
Regulation mode: repressor
Genomes: Geobacter uraniumreducens Rf4 (7 genes); Geobacter sulfurreducens PCA (5 genes); Pelobacter propionicus DSM 2379 (6 genes); Geobacter sp. M21 (8 genes)
Most common sites: AAGTTGTATTACCAATT, ATGTGGTTATACATTTT, AAATTGTAATACCATAT, AAATGGTAATACCAACA, AAAATGTATAACCACAT, AATTGGTAATACAACTT

Regulated gene orthologs, most conserved first:
- lldG (L-lactate dehydrogenase, hypothetical protein subunit LldG): 4 of 4 genomes (Gura_0153, GSU1621, Ppro_3136, GM21_1315)
- lldEF (L-lactate dehydrogenase, Fe-S oxidoreductase subunit LldE / L-lactate dehydrogenase, Iron-sulfur cluster-binding subunit LldF): 4 of 4 genomes (Gura_0152, GSU1620, Ppro_3135, GM21_1314)
- lldP (L-lactate permease): 4 of 4 genomes (Gura_2200, GSU1622, Ppro_2735, GM21_1316)
- glcD (Predicted glycolate dehydrogenase, 2-subunit type (EC 1.1.99.14), iron-sulfur subunit GlcD): 4 of 4 genomes (Gura_2199, GSU1623, Ppro_2540, GM21_1319)
- glcF (Predicted glycolate dehydrogenase, 2-subunit type (EC 1.1.99.14), iron-sulfur subunit GlcF): 4 of 4 genomes (Gura_2198, GSU1624, Ppro_2541, GM21_1320)
- lldR (Lactate-responsive regulator LldR, GntR family): 3 of 4 genomes (Gura_2197, Ppro_2670, GM21_1321)
